Organism: Homo sapiens

Steps (the source gives no order):

Step 1. I(1,3,4,6)P4 transports from the cytosol to the nucleus
Inositol 1,3,4,6-tetrakisphosphate (I(1,3,4,6)P4) translocates from the cytosol to the nucleus via the nuclear pore (Ho et al. 2002, Nalaskowski et al. 2002).
Reaction: I(1,3,4,6)P4 [cytosol] → I(1,3,4,6)P4 [nucleoplasm]
Catalysed by: Nuclear Pore Complex (NPC) [nuclear envelope], narrow pore channel activity
Where:
  I(1,3,4,6)P4 = myo-inositol 1,3,4,6-tetrakisphosphate(8-)
  Nuclear Pore Complex (NPC) = complex of 16 NUP210, 32 Nup107-160 complex, 32 Nup62 Complex, 32 Nup93 complex, 16 Tpr, 16 POM121, 32 Nup50, 8 Nup153, 8 AAAS(1-546), 8 Nup214, 48 RAE1, 8 NUP98, 16 Nup188, 8 RANBP2, 16 NUPL2 (NUP42), 32 NDC1, 32 Nup88, 16 SEH1L-2
  Nup107-160 complex = complex of Nup107, SEC13, NUP98-5, Nup37, Nup133, SEH1L-1, Nup85, Nup160, Nup43
  Nup62 Complex = complex of Nup62, Nup54, NUP58
  NUP58 = any of NUP58-1, NUP58-2
  Nup93 complex = complex of Nup93, NUP35, Nup205, Nup155
  POM121 = any of POM121, POM121C
  NUP98 = any of NUP98-4, NUP98-3
PMID: 11909533, 12027805
Follows, from another pathway: I(1,3,4)P3 is phosphorylated to I(1,3,4,6)P4 by ITPK1 in the cytosol; I(3,4,6)P3 is phosphorylated to I(1,3,4,6)P4 by ITPK1 in the cytosol
Leads on, in another pathway, to: I(1,3,4,6)P4 is phosphorylated to I(1,3,4,5,6)P5 by IPMK in the nucleus

Step 2. I(1,3,4,5)P4 transports from the cytosol to the nucleus
Inositol 1,3,4,5-tetrakisphosphate (I(1,3,4,5)P4) translocates from the cytosol to the nucleus via the nuclear pore (Dewaste et al. 2003, Nalaskowski et al. 2002).
Reaction: I(1,3,4,5)P4 [cytosol] → I(1,3,4,5)P4 [nucleoplasm]
Catalysed by: Nuclear Pore Complex (NPC) [nuclear envelope], narrow pore channel activity
Where:
  I(1,3,4,5)P4 = 1D-myo-inositol 1,3,4,5-tetrakisphosphate(8-)
PMID: 12747803, 12027805
Follows, from another pathway: I(1,4,5)P3 is phosphorylated to I(1,3,4,5)P4 by ITPKA/B/C in the cytosol; I(1,3,4)P3 is phosphorylated to I(1,3,4,5)P4 by ITPK1 in the cytosol
Leads on, in another pathway, to: I(1,3,4,5)P4 is phosphorylated to I(1,3,4,5,6)P5 by IPMK in the nucleus

Step 3. I(1,4,5)P3 transports from the cytosol to the nucleus
Inositol 1,4,5-trisphosphate (I(1,4,5)P3) translocates from the cytosol to the nucleus via the nuclear pore (Dewaste et al. 2003, Nalaskowski et al. 2002).
Reaction: IP3 [cytosol] → IP3 [nucleoplasm]
Catalysed by: Nuclear Pore Complex (NPC) [nuclear envelope], narrow pore channel activity
Where:
  IP3 = 1D-myo-inositol 1,4,5-trisphosphate(6-)
PMID: 12747803, 12027805
Follows, from another pathway: Active PLCG1 hydrolyses PIP2; PI(4,5)P2 is hydrolysed to I(1,4,5)P3 and DAG by cytosolic PLC[2] at the plasma membrane; PI(4,5)P2 is hydrolysed to I(1,4,5)P3 and DAG by tethered PLC[1] at the plasma membrane; PL(C)D4:3xCa2+ hydrolse PI(4,5)P2 to I(1,4,5)P3 and DAG at the ER membrane; I(1,3,4,5)P4 is dephosphorylated to I(1,4,5)P3 by PTEN in the cytosol; I(1,4,5)P3 transports from the ER lumen to the cytosol
Leads on, in another pathway, to: I(1,4,5)P3 is phosphorylated to I(1,3,4,5)P4 by IPMK in the nucleus

Genes (30): AAAS, NDC1, NUP107, NUP133, NUP153, NUP155, NUP160, NUP188, NUP205, NUP210, NUP214, NUP35, NUP37, NUP42, NUP43, NUP50, NUP54, NUP58, NUP62, NUP85, NUP88, NUP93, NUP98, POM121, POM121C, RAE1, RANBP2, SEC13, SEH1L, TPR

Name of the pathway: IP3 and IP4 transport between cytosol and nucleus
Reactome R-HSA-1855196; GO: myo-inositol phosphate transport (GO:0033271)

Parent pathway: Inositol phosphate metabolism

Inositol trisphosphate (IP3) and tetrakisphosphate (IP4) molecules are exported from the cytosol to the nucleus (Dewaste et al. 2003, Nalaskowski et al. 2002). It is unknown whether this occurs by diffusion or is mediated by a transporter.
PMID: 12747803, 12027805